Pathway figure: Subset of microRNAs defining the side population of a human malignant mesothelioma cell line
Paper: A subset of microRNAs defining the side population of a human malignant mesothelioma cell line. Myung-Chul Kim, et al. Oncotarget. 2017 Jun 27;8(26):42847-42856. PMC5522110, F3
Text mining of the figure suggests these Homo sapiens genes: EGF, CBL, TGFA, AR, CRK, BTC, JUN, HBEGF, SHE, NRG2, MTOR, BAD, NRG4

Caption: The ErbB signaling pathway was the highest over-represented pathway among key pathways. Colors represent miRNA target genes and their expression status in KEGG pathway map. Red square: up-regulated target genes. Green square: down-regulated target genes.
